Organism: Homo sapiens
Source: CORUM
Cell line: in vitro, human heart cDNA library
Purification: two hybrid
Reference: PMID 11046156

Subunits (1):
- FHL2 (four and a half LIM domains 2): Four and a half LIM domains protein 2; 2 copies

Complex: FHL2 homodimer
FHL2 protein forms homodimer complexes.
Functions: protein binding; regulation of DNA-templated transcription
